Ingenuity Pathway Analysis showing the top molecular network in HSPC-derived myeloid cells collected at 6 months after exposure of mice to 0.5 Gy of 48Ti ions
Proteomic Profiling of Hematopoietic Stem/Progenitor Cells after a Whole Body Exposure of CBA/CaJ Mice to Titanium (48Ti) Ions. Kanokporn Noy Rithidech, et al. Proteomes. 2015 Sep;3(3):132-158. PMC5217378, F7

Ingenuity Pathway Analysis showing the top molecular network in HSPC-derived myeloid cells collected at 6 months after exposure of mice to 0.5 Gy of 48Ti ions. This network is involved cancer, hematological disease, and immunological diseases. It is constructed with 35 proteins: 26s Proteasome, 60S ribosomal subunit, ALAD (Aminolevulinate dehydratase), Alpha tubulin, Beta Tubulin, Ck2 (Casein Kinase 2), Cyclin E, DNM2 (Dynamin 2), Dynamin, ERK1/2 (Extracellular-signal-regulated kinases 1/2), HARS (Histidyl-tRNA synthetase), Ikb (Nuclear factor of kappa light polypeptide gene enhancer in B-cells inhibitor), LIMS1 ((LIN-11, ISL-1, MEC-3 and Senescent Cell Antigen-Like Domains 1), NME1 (Non-Metastatic Cells 1), NOP56 (Nucleolar protein 56), PIN4 (Peptidylprolyl Cis/Trans Isomerase, NIMA-Interacting 4), PPID (peptidylprolyl isomerase), PRDX2 (Peroxiredoxin 2), PSMC6 (Proprotein Convertase Subtilisin/Kexin Type 6), PSMD8 (Proteasome or Prosome or Macropain, Subunit, Beta Type 8), RAD23B (RAD23 Homolog B), RPL6 (Ribosomal Protein L 6), RPL35 (Ribosomal Protein L 35) , RPL38 (Ribosomal Protein L 38), SDCBP (Syndecan Binding Protein or Syntenin), SND1 (Staphylococcal Nuclease And Tudor Domain Containing 1), TCR (T cell receptor), TUBA1B (Tubulin, Alpha 1b), TUBB (Tubulin, Beta), TUBB2A (Tubulin, Beta 2A Class IIa), TUBB4B (Tubulin, Beta 4A Class IV b), tubulin (complex), tubulin (family), UBE2I (Ubiquitin-Conjugating Enzyme E2I), and Ubiquitin. Among these proteins, there are only 28 focus proteins (those in bold and shown in the filled IPA symbols in the Figure). All of the focus proteins are up-regulated (IPA symbols filled with red color).

Text mining of the figure suggests these Homo sapiens genes: NME1, PPID, RAD23B, CCNE1, PRDX2, ALAD, SND1, RPL38, RPL6, RPL35, NOP56
Text mining of the figure suggests these Mus musculus genes: Nme1, Tubb2a, Ppid, Tuba1b, Rad23b, Ccne1, Prdx2, Alad, Psmc6, Snd1, Rpl38, Rpl6, Rpl35, Nop56
